Curated chemical-gene interactions, Comparative Toxicogenomics Database
Organism: Drosophila simulans

Interactions in context:
- CYP6G1 gene mutant form results in decreased susceptibility to the compound (PMID 14745026)
- CYP6G1 protein affects the susceptibility to the compound (PMID 12826097)

Compound: DDT (MeSH D003634)
